Automatic matches of the figure's words to Homo sapiens gene names (unchecked): JAK2, STAT3, OPA1

Caption: Schematic figure illustrating that Pae alleviates diabetic cardiomyopathy by promoting Opa1-mediated mitochondrial fusion via activating the CK2α-Jak2-Stat3 pathway. Pae binds to diabetes-inactivated CK2α and restores its activity that subsequently interacts with Jak2 and induces the phosphorylation and activation of the Jak2-Stat3 signaling. Activated Stat3 binds to the Opa1 promoter to promote Opa1-mediated mitochondrial fusion. Afterward, Pae-induced upregulation of Opa1 promotes mitochondrial fusion, inhibits mitochondria-derived oxidative stress, preserves mitochondrial function and protects against diabetic cardiomyopathy. Pae, paeonol; Mito, mitochondrial; ROS, reactive oxygen species; DCM, diabetic cardiomyopathy.
Paper: Paeonol promotes Opa1-mediated mitochondrial fusion via activating the CK2α-Stat3 pathway in diabetic cardiomyopathy. Chaoyang Liu, et al. Redox Biol. 2021 Oct;46:102098. PMC8385203, F10
Pathway figure: Paeonol promotes Opa1-mediated mitochondrial fusion via activating the CK2Alpha-Stat3 pathway in diabetic cardiomyopathy
